Relations of Homo sapiens MRPL55 in Comparative Toxicogenomics Database, through Pathway Commons
Pathway Commons computed the links between genes from records about chemicals. Many just mean that two genes share a chemical or a treatment in the cited papers.

MRPL55 has its state changed by AQP7 [PMID 11972053, 32406909]; AQP9 [PMID 11972053, 19341753, 32406909]; AS3MT [PMID 28537708, 32406909]; CTSL [PMID 23968587, 32406909]; GSTO1 [PMID 16930657, 32406909]; PNP [PMID 12928150, 19248796, 32406909]; SLCO1B1 [PMID 16479312, 32406909].
MRPL55 is affected by 2-palmitoylglycerol [PMID 37199045]; CGP 52608 [PMID 28238834]; arsenite(3-) [PMID 32406909]; benzo[a]pyrene [PMID 20106945, 27901495, 33278487]; bisphenol A [PMID 29718440, 30816183, 32528016, 34947998]; crocidolite asbestos [PMID 29523930]; diethylstilbestrol [PMID 36621641]; doxorubicin [PMID 29803840]; ethanol [PMID 29432896]; hydrogen peroxide [PMID 21179406]; paracetamol [PMID 31059760]; urethane [PMID 28818685].
MRPL55 is in a complex with G3BP1; RORA.